6,2',4'-trimethoxyflavone
Homo sapiens, Comparative Toxicogenomics Database, MeSH C546607

6,2',4'-trimethoxyflavone results in decreased expression of mRNA:
- CCL2, CSF2, CTLA4, CXCL12, CXCL5, CYP1B1, HLA-A, HLA-B, IFNG, IL10, IL12B, IL13, IL23A, PDCD1, PTGS2, TLR2, TNF (PMID 31505164)
- CYP1A1, IL1B, IL6 (PMID 21104991)

6,2',4'-trimethoxyflavone results in increased expression of mRNA:
- CD274, IDO1, IGF1, IL12A, IL1A, IL1B, IL4, SPP1, STAT3, TGFB1, TLR3, TLR4 (PMID 31505164)

6,2',4'-trimethoxyflavone affects the expression of mRNA:
- CXCL8, EGF, NOS2 (PMID 31505164)

6,2',4'-trimethoxyflavone affects the secretion of protein:
- IL6, VEGFA (PMID 31505164)

6,2',4'-trimethoxyflavone results in decreased activity of protein:
- AHR (PMID 21104991)

6,2',4'-trimethoxyflavone results in decreased expression of protein:
- IL6 (PMID 21104991)

6,2',4'-trimethoxyflavone results in decreased acetylation of protein:
- RELA (PMID 21104991)

Interactions in context:
- 6,2',4'-trimethoxyflavone inhibits the reaction [Benzo(a)pyrene results in increased expression of ABCG2 protein] (PMID 22912337)
- 6,2',4'-trimethoxyflavone binds to and results in decreased activity of AHR protein (PMID 19828881)
- [6,2',4'-trimethoxyflavone binds to and results in decreased activity of AHR protein] inhibits the reaction [3,4,5,3',4'-pentachlorobiphenyl results in increased expression of CYP1A1 mRNA] (PMID 24355420)
- 6,2',4'-trimethoxyflavone inhibits the reaction [[AHR protein binds to ARNT protein] which binds to IL6 promoter] (PMID 21104991)
- 6,2',4'-trimethoxyflavone inhibits the reaction [AHR protein binds to CYP1A1 promoter] (PMID 19828881, 21104991)
- 6,2',4'-trimethoxyflavone inhibits the reaction [ARNT protein binds to CYP1A1 promoter] (PMID 19828881)
- [6,2',4'-trimethoxyflavone co-treated with 7-bromoindirubin-3'-oxime] results in decreased expression of CCL2 mRNA (PMID 31505164)
- [6,2',4'-trimethoxyflavone co-treated with Indirubin E804] results in decreased expression of CCL2 mRNA (PMID 31505164)
- [6,2',4'-trimethoxyflavone co-treated with 7-bromoindirubin-3'-oxime] results in decreased expression of CCL20 mRNA (PMID 31505164)
- [6,2',4'-trimethoxyflavone co-treated with Indirubin E804] results in increased expression of CCL20 mRNA (PMID 31505164)
- [6,2',4'-trimethoxyflavone co-treated with 7-bromoindirubin-3'-oxime] results in decreased expression of CSF2 mRNA (PMID 31505164)
- [6,2',4'-trimethoxyflavone co-treated with 7-bromoindirubin-3'-oxime] results in increased expression of CSF3 mRNA (PMID 31505164)
- [6,2',4'-trimethoxyflavone co-treated with Indirubin E804] affects the expression of CSF3 mRNA (PMID 31505164)
- [6,2',4'-trimethoxyflavone co-treated with 7-bromoindirubin-3'-oxime] results in decreased expression of CTLA4 mRNA (PMID 31505164)
- [6,2',4'-trimethoxyflavone co-treated with Indirubin E804] results in decreased expression of CTLA4 mRNA (PMID 31505164)
- [6,2',4'-trimethoxyflavone co-treated with 7-bromoindirubin-3'-oxime] results in decreased expression of CXCL12 mRNA (PMID 31505164)
- [6,2',4'-trimethoxyflavone co-treated with Indirubin E804] results in decreased expression of CXCL12 mRNA (PMID 31505164)
- [6,2',4'-trimethoxyflavone co-treated with 7-bromoindirubin-3'-oxime] results in increased expression of CXCL5 mRNA (PMID 31505164)
- [6,2',4'-trimethoxyflavone co-treated with Indirubin E804] results in decreased expression of CXCL5 mRNA (PMID 31505164)
- [6,2',4'-trimethoxyflavone co-treated with 7-bromoindirubin-3'-oxime] affects the expression of CXCL8 mRNA (PMID 31505164)
- 6,2',4'-trimethoxyflavone inhibits the reaction [3,4,5,3',4'-pentachlorobiphenyl results in increased expression of CYP1A1 mRNA] (PMID 25668756)
- 6,2',4'-trimethoxyflavone inhibits the reaction [3,4,5,3',4'-pentachlorobiphenyl results in increased expression of CYP1A1 protein] (PMID 25668756)
- 6,2',4'-trimethoxyflavone inhibits the reaction [Particulate Matter results in increased expression of CYP1A1 mRNA] (PMID 26160521)
- 6,2',4'-trimethoxyflavone inhibits the reaction [Vehicle Emissions results in increased expression of CYP1A1 mRNA] (PMID 26160521)
- 6,2',4'-trimethoxyflavone promotes the reaction [1-(4-chlorophenyl)-benzo-2,5-quinone results in increased expression of CYP1A1 mRNA] (PMID 25668756)
- 6,2',4'-trimethoxyflavone promotes the reaction [1-(4-chlorophenyl)-benzo-2,5-quinone results in increased expression of CYP1A1 protein] (PMID 25668756)
- 6,2',4'-trimethoxyflavone inhibits the reaction [7-bromoindirubin-3'-oxime results in increased expression of CYP1B1 mRNA] (PMID 31505164)
- 6,2',4'-trimethoxyflavone inhibits the reaction [Indirubin E804 results in increased expression of CYP1B1 mRNA] (PMID 31505164)
- [6,2',4'-trimethoxyflavone co-treated with 7-bromoindirubin-3'-oxime] affects the expression of EGF mRNA (PMID 31505164)
- [6,2',4'-trimethoxyflavone co-treated with Indirubin E804] affects the expression of EGF mRNA (PMID 31505164)
- [6,2',4'-trimethoxyflavone co-treated with 7-bromoindirubin-3'-oxime] results in increased expression of EGFR mRNA (PMID 31505164)
- [6,2',4'-trimethoxyflavone co-treated with Indirubin E804] results in decreased expression of EGFR mRNA (PMID 31505164)
- 6,2',4'-trimethoxyflavone promotes the reaction [HDAC1 protein binds to IL6 promoter] (PMID 21104991)
- [6,2',4'-trimethoxyflavone co-treated with 7-bromoindirubin-3'-oxime] results in decreased expression of HLA-A mRNA (PMID 31505164)
- [6,2',4'-trimethoxyflavone co-treated with Indirubin E804] results in decreased expression of HLA-A mRNA (PMID 31505164)
- [6,2',4'-trimethoxyflavone co-treated with 7-bromoindirubin-3'-oxime] results in decreased expression of HLA-B mRNA (PMID 31505164)
- [6,2',4'-trimethoxyflavone co-treated with Indirubin E804] results in decreased expression of HLA-B mRNA (PMID 31505164)
- [6,2',4'-trimethoxyflavone co-treated with 7-bromoindirubin-3'-oxime] results in increased expression of IDO1 mRNA (PMID 31505164)
- [6,2',4'-trimethoxyflavone co-treated with Indirubin E804] affects the expression of IDO1 mRNA (PMID 31505164)
- [6,2',4'-trimethoxyflavone co-treated with 7-bromoindirubin-3'-oxime] results in decreased expression of IFNG mRNA (PMID 31505164)
- [6,2',4'-trimethoxyflavone co-treated with Indirubin E804] results in decreased expression of IFNG mRNA (PMID 31505164)
- [6,2',4'-trimethoxyflavone co-treated with 7-bromoindirubin-3'-oxime] results in increased expression of IGF1 mRNA (PMID 31505164)
- [6,2',4'-trimethoxyflavone co-treated with Indirubin E804] affects the expression of IGF1 mRNA (PMID 31505164)
- [6,2',4'-trimethoxyflavone co-treated with 7-bromoindirubin-3'-oxime] results in increased expression of IL10 mRNA (PMID 31505164)
- [6,2',4'-trimethoxyflavone co-treated with Indirubin E804] results in decreased expression of IL10 mRNA (PMID 31505164)
- [6,2',4'-trimethoxyflavone co-treated with 7-bromoindirubin-3'-oxime] affects the expression of IL12A mRNA (PMID 31505164)
- [6,2',4'-trimethoxyflavone co-treated with Indirubin E804] results in increased expression of IL12A mRNA (PMID 31505164)
- [6,2',4'-trimethoxyflavone co-treated with 7-bromoindirubin-3'-oxime] results in decreased expression of IL12B mRNA (PMID 31505164)
- [6,2',4'-trimethoxyflavone co-treated with Indirubin E804] results in increased expression of IL12B mRNA (PMID 31505164)
- [6,2',4'-trimethoxyflavone co-treated with 7-bromoindirubin-3'-oxime] affects the expression of IL13 mRNA (PMID 31505164)
- [6,2',4'-trimethoxyflavone co-treated with Indirubin E804] results in decreased expression of IL13 mRNA (PMID 31505164)
- [6,2',4'-trimethoxyflavone co-treated with Indirubin E804] results in decreased expression of IL15 mRNA (PMID 31505164)
- [6,2',4'-trimethoxyflavone co-treated with 7-bromoindirubin-3'-oxime] affects the expression of IL1A mRNA (PMID 31505164)
- [6,2',4'-trimethoxyflavone co-treated with Indirubin E804] results in decreased expression of IL1A mRNA (PMID 31505164)
- [6,2',4'-trimethoxyflavone co-treated with 7-bromoindirubin-3'-oxime] results in increased expression of IL1B mRNA (PMID 31505164)
- [6,2',4'-trimethoxyflavone co-treated with Indirubin E804] results in increased expression of IL1B mRNA (PMID 31505164)
- 6,2',4'-trimethoxyflavone inhibits the reaction [IL1B protein results in increased expression of IL6 mRNA] (PMID 21104991)
- [6,2',4'-trimethoxyflavone co-treated with 7-bromoindirubin-3'-oxime] affects the expression of IL2 mRNA (PMID 31505164)
- [6,2',4'-trimethoxyflavone co-treated with Indirubin E804] results in decreased expression of IL2 mRNA (PMID 31505164)
- [6,2',4'-trimethoxyflavone co-treated with 7-bromoindirubin-3'-oxime] results in increased expression of IL23A mRNA (PMID 31505164)
- [6,2',4'-trimethoxyflavone co-treated with Indirubin E804] affects the expression of IL23A mRNA (PMID 31505164)
- [6,2',4'-trimethoxyflavone co-treated with 7-bromoindirubin-3'-oxime] results in increased expression of IL4 mRNA (PMID 31505164)
- [6,2',4'-trimethoxyflavone co-treated with Indirubin E804] results in increased expression of IL4 mRNA (PMID 31505164)
- [6,2',4'-trimethoxyflavone co-treated with 7-bromoindirubin-3'-oxime] affects the expression of IL6 mRNA (PMID 31505164)
- [6,2',4'-trimethoxyflavone co-treated with 7-bromoindirubin-3'-oxime] affects the secretion of IL6 protein (PMID 31505164)
- [6,2',4'-trimethoxyflavone co-treated with Indirubin E804] results in decreased secretion of IL6 protein (PMID 31505164)
- [6,2',4'-trimethoxyflavone co-treated with Indirubin E804] results in increased expression of IL6 mRNA (PMID 31505164)
- 6,2',4'-trimethoxyflavone inhibits the reaction [RELA protein binds to IL6 promoter] (PMID 21104991)
- 6,2',4'-trimethoxyflavone inhibits the reaction [SMARCA4 protein binds to IL6 promoter] (PMID 21104991)
- SMARCA4 protein promotes the reaction [6,2',4'-trimethoxyflavone results in decreased expression of IL6 mRNA] (PMID 21104991)
- [6,2',4'-trimethoxyflavone co-treated with 7-bromoindirubin-3'-oxime] affects the expression of NOS2 mRNA (PMID 31505164)
- [6,2',4'-trimethoxyflavone co-treated with Indirubin E804] results in increased expression of NOS2 mRNA (PMID 31505164)
- [6,2',4'-trimethoxyflavone co-treated with 7-bromoindirubin-3'-oxime] results in decreased expression of PDCD1 mRNA (PMID 31505164)
- [6,2',4'-trimethoxyflavone co-treated with 7-bromoindirubin-3'-oxime] results in increased expression of PTGS2 mRNA (PMID 31505164)
- [6,2',4'-trimethoxyflavone co-treated with Indirubin E804] results in decreased expression of PTGS2 mRNA (PMID 31505164)
- [6,2',4'-trimethoxyflavone co-treated with 7-bromoindirubin-3'-oxime] affects the expression of SPP1 mRNA (PMID 31505164)
- [6,2',4'-trimethoxyflavone co-treated with 7-bromoindirubin-3'-oxime] results in increased expression of STAT3 mRNA (PMID 31505164)
- [6,2',4'-trimethoxyflavone co-treated with Indirubin E804] results in decreased expression of STAT3 mRNA (PMID 31505164)
- [6,2',4'-trimethoxyflavone co-treated with 7-bromoindirubin-3'-oxime] results in increased expression of TGFB1 mRNA (PMID 31505164)
- [6,2',4'-trimethoxyflavone co-treated with Indirubin E804] results in increased expression of TGFB1 mRNA (PMID 31505164)
- [6,2',4'-trimethoxyflavone co-treated with 7-bromoindirubin-3'-oxime] results in decreased expression of TLR2 mRNA (PMID 31505164)
- [6,2',4'-trimethoxyflavone co-treated with Indirubin E804] results in decreased expression of TLR2 mRNA (PMID 31505164)
- [6,2',4'-trimethoxyflavone co-treated with 7-bromoindirubin-3'-oxime] results in increased expression of TLR3 mRNA (PMID 31505164)
- [6,2',4'-trimethoxyflavone co-treated with Indirubin E804] affects the expression of TLR3 mRNA (PMID 31505164)
- [6,2',4'-trimethoxyflavone co-treated with 7-bromoindirubin-3'-oxime] results in decreased expression of TLR4 mRNA (PMID 31505164)
- [6,2',4'-trimethoxyflavone co-treated with Indirubin E804] results in decreased expression of TLR4 mRNA (PMID 31505164)
- [6,2',4'-trimethoxyflavone co-treated with 7-bromoindirubin-3'-oxime] results in decreased expression of TNF mRNA (PMID 31505164)
- [6,2',4'-trimethoxyflavone co-treated with Indirubin E804] results in increased expression of TNF mRNA (PMID 31505164)
- [6,2',4'-trimethoxyflavone co-treated with 7-bromoindirubin-3'-oxime] affects the secretion of VEGFA protein (PMID 31505164)
- [6,2',4'-trimethoxyflavone co-treated with Indirubin E804] affects the secretion of VEGFA protein (PMID 31505164)
